Pathway: biotin biosynthesis
Organism: Halalkalibacterium halodurans (strain ATCC BAA-125 / DSM 18197 / FERM 7344 / JCM 9153 / C-125) (Bacillus halodurans)

Class: Cofactor biosynthesis

Member: Malonyl-[acyl-carrier protein] O-methyltransferase, gene bioC (BH3909), UniProt Q9K623, EC 2.1.1.197
  malonyl-[ACP] + S-adenosyl-L-methionine = malonyl-[ACP] methyl ester + S-adenosyl-L-homocysteine [RHEA:17105]
  Function: Converts the free carboxyl group of a malonyl-thioester to its methyl ester by transfer of a methyl group from S-adenosyl-L-methionine (SAM). It allows to synthesize pimeloyl-ACP via the fatty acid synthetic pathway.
  Evidence for the pathway: by sequence model
Member: Putative 8-amino-7-oxononanoate synthase, gene bioF (BH3907), UniProt Q9K625, EC 2.3.1.47
  6-carboxyhexanoyl-[ACP] + L-alanine + H(+) = (8S)-8-amino-7-oxononanoate + holo-[ACP] + CO2 [RHEA:42288]
  Cofactors: pyridoxal 5'-phosphate

Sub-pathway: biotin from 7,8-diaminononanoate
Step 1 of 2: ATP-dependent dethiobiotin synthetase BioD, gene bioD (BH0783), UniProt Q9KER6, EC 6.3.3.3
  (7R,8S)-7,8-diammoniononanoate + CO2 + ATP = (4R,5S)-dethiobiotin + ADP + phosphate + 3 H(+) [RHEA:15805]
  Cofactors: Mg(2+)
  Location: Cytoplasm
  Function: Catalyzes a mechanistically unusual reaction, the ATP-dependent insertion of CO2 between the N7 and N8 nitrogen atoms of 7,8-diaminopelargonic acid (DAPA, also called 7,8-diammoniononanoate) to form a ureido ring.
  Evidence for the pathway: by sequence model
Step 2 of 2: Biotin synthase, gene bioB (BH1748), UniProt Q9KC26, EC 2.8.1.6
  (4R,5S)-dethiobiotin + (sulfur carrier)-SH + 2 reduced [2Fe-2S]-[ferredoxin] + 2 S-adenosyl-L-methionine = (sulfur carrier)-H + biotin + 2 5'-deoxyadenosine + 2 L-methionine + 2 oxidized [2Fe-2S]-[ferredoxin] [RHEA:22060]
  Cofactors: [4Fe-4S] cluster, [2Fe-2S] cluster
  Evidence for the pathway: by sequence model
